# PCM1
Type: protein
Organism: Homo sapiens
Identifier: Q15154
Protein name: Pericentriolar material 1 protein

Targets:
PCM1 up-regulates CEP250 by relocalization. PMID 15659651
PCM1 up-regulates CETN1 by relocalization. PMID 12403812
PCM1 up-regulates CETN2 by relocalization. PMID 12403812
PCM1 up-regulates CETN3 by relocalization. PMID 12403812
PCM1 up-regulates NEK2 by relocalization. PMID 15659651
PCM1 up-regulates NIN by relocalization. PMID 12403812
PCM1 up-regulates PCNT by relocalization. PMID 12403812